Pentose and glucuronate interconversion in Clostridium perfringens (strain 13 / Type A)

Class: Carbohydrate metabolism

Member: Uronate isomerase, gene uxaC (CPE0152), UniProt Q8XP14, EC 5.3.1.12
  D-glucuronate = D-fructuronate [RHEA:13049]
  aldehydo-D-galacturonate = keto-D-tagaturonate [RHEA:27702]
  Evidence for the pathway: by sequence model
Member: Mannonate dehydratase, gene uxuA (CPE0151), UniProt Q8XP15, EC 4.2.1.8
  D-mannonate = 2-dehydro-3-deoxy-D-gluconate + H2O [RHEA:20097]
  Cofactors: Fe(2+), Mn(2+)
  Function: Catalyzes the dehydration of D-mannonate.
  Evidence for the pathway: by sequence model
